Metabolic Engineering of Crocin Biosynthesis in Nicotiana Species
Metabolic Engineering of Crocin Biosynthesis in Nicotiana Species. Oussama Ahrazem, et al. Front Plant Sci. 2022;13:861140. PMC8957871, F1

Biosynthetic pathway of crocins in saffron. PSY, phytoene synthase; PDS, phytoene desaturase; Z-ISO, ζ-carotene isomerase; ZDS, ζ-carotene desaturase; CrtISO, carotene isomerase; LCYB, β-lycopene cyclase; LCYE, ε-lycopene cyclase; BCH, β-carotene hydroxylase; ALDH, aldehyde dehydrogenase. 3-OH-β-cyclocitral also known as HTCC (hydroxy-2,6,6-trimethyl-1-cyclohexen-1-carboxaldehyde). Cleavage positions recognized by CsCCD2L are shown in purple.
